Organism: Homo sapiens

Ligands in cell-cell communication lists:
1. GABA (made or released through SLC32A1+GAD1): listed by CellPhoneDB v5; Signaling by GABA; ligand-receptor
2. GABA (made or released through SLC32A1+GAD2): listed by CellPhoneDB v5; Signaling by GABA; ligand-receptor
3. GABA (made or released through SLC6A1+GAD1): listed by CellPhoneDB v5; Signaling by GABA; ligand-receptor
4. GABA (made or released through SLC6A1+GAD2): listed by CellPhoneDB v5; Signaling by GABA; ligand-receptor
5. GABA (made or released through SLC6A11+GAD1): listed by CellPhoneDB v5; Signaling by GABA; ligand-receptor
6. GABA (made or released through SLC6A11+GAD2): listed by CellPhoneDB v5; Signaling by GABA; ligand-receptor
7. GABA (made or released through SLC6A12+GAD1): listed by CellPhoneDB v5; Signaling by GABA; ligand-receptor
8. GABA (made or released through SLC6A12+GAD2): listed by CellPhoneDB v5; Signaling by GABA; ligand-receptor
9. GABA (made or released through SLC6A13+GAD1): listed by CellPhoneDB v5; Signaling by GABA; ligand-receptor
10. GABA (made or released through SLC6A13+GAD2): listed by CellPhoneDB v5; Signaling by GABA; ligand-receptor
11. GABA (made or released through SLC6A6+GAD1): listed by CellPhoneDB v5; Signaling by GABA; ligand-receptor
12. GABA (made or released through SLC6A6+GAD2): listed by CellPhoneDB v5; Signaling by GABA; ligand-receptor
13. GABA (made or released through SLC6A8+GAD1): listed by CellPhoneDB v5; Signaling by GABA; ligand-receptor
14. GABA (made or released through SLC6A8+GAD2): listed by CellPhoneDB v5; Signaling by GABA; ligand-receptor
15. GAD1+SLC32A1: listed by OmniPath ligrecextra; PMID 23038269, 34417930
16. GAD1+SLC6A1: listed by OmniPath ligrecextra; PMID 23038269, 34417930
17. GAD1+SLC6A11: listed by OmniPath ligrecextra; PMID 23038269, 34417930
18. GAD1+SLC6A12: listed by OmniPath ligrecextra; PMID 23038269, 34417930
19. GAD1+SLC6A13: listed by OmniPath ligrecextra; PMID 23038269, 34417930
20. GAD1+SLC6A6: listed by OmniPath ligrecextra; PMID 23038269, 34417930
21. GAD1+SLC6A8: listed by OmniPath ligrecextra; PMID 23038269, 34417930
22. GAD2+SLC32A1: listed by OmniPath ligrecextra; PMID 23038269, 34417930
23. GAD2+SLC6A1: listed by OmniPath ligrecextra; PMID 23038269, 34417930
24. GAD2+SLC6A11: listed by OmniPath ligrecextra; PMID 23038269, 34417930
25. GAD2+SLC6A12: listed by OmniPath ligrecextra; PMID 23038269, 34417930
26. GAD2+SLC6A13: listed by OmniPath ligrecextra; PMID 23038269, 34417930
27. GAD2+SLC6A6: listed by OmniPath ligrecextra; PMID 23038269, 34417930
28. GAD2+SLC6A8: listed by OmniPath ligrecextra; PMID 23038269, 34417930
29. SLC32A1+GAD1: listed by CellChatDB v2; GABA-A signalling; non-protein signaling; PMID 34417930, 23038269
30. SLC32A1+GAD2: listed by CellChatDB v2; GABA-A signalling; non-protein signaling; PMID 34417930, 23038269
31. SLC6A1+GAD1: listed by CellChatDB v2; GABA-A signalling; non-protein signaling; PMID 34417930, 23038269
32. SLC6A1+GAD2: listed by CellChatDB v2; GABA-A signalling; non-protein signaling; PMID 34417930, 23038269
33. SLC6A11+GAD1: listed by CellChatDB v2; GABA-A signalling; non-protein signaling; PMID 34417930, 23038269
34. SLC6A11+GAD2: listed by CellChatDB v2; GABA-A signalling; non-protein signaling; PMID 34417930, 23038269
35. SLC6A12+GAD1: listed by CellChatDB v2; GABA-A signalling; non-protein signaling; PMID 34417930, 23038269
36. SLC6A12+GAD2: listed by CellChatDB v2; GABA-A signalling; non-protein signaling; PMID 34417930, 23038269
37. SLC6A13+GAD1: listed by CellChatDB v2; GABA-A signalling; non-protein signaling; PMID 34417930, 23038269
38. SLC6A13+GAD2: listed by CellChatDB v2; GABA-A signalling; non-protein signaling; PMID 34417930, 23038269
39. SLC6A6+GAD1: listed by CellChatDB v2; GABA-A signalling; non-protein signaling; PMID 34417930, 23038269
40. SLC6A6+GAD2: listed by CellChatDB v2; GABA-A signalling; non-protein signaling; PMID 34417930, 23038269
41. SLC6A8+GAD1: listed by CellChatDB v2; GABA-A signalling; non-protein signaling; PMID 34417930, 23038269
42. SLC6A8+GAD2: listed by CellChatDB v2; GABA-A signalling; non-protein signaling; PMID 34417930, 23038269

Receptor: GABRA3+GABRB3+GABRQ